membrane raft
Organism: Homo sapiens
Source: Ramilowski location, location

Members (12):
- BCL10, BST2, CARD11, CAV1, DPP4, FAIM2, IKBKB, PI4K2A, PTPRC, SMURF2, STOML2, TRPM8